Profiling Insulin Like Factor 3 (INSL3) Signaling in Human Osteoblasts
Profiling Insulin Like Factor 3 (INSL3) Signaling in Human Osteoblasts. Alberto Ferlin, et al. PLoS One. 2011;6(12):e29733. PMC3247287, F8

Continuous lines identify the major pathway stimulated by INSL3 and culminating in MEK/ERK phosphorylation via AC/cAMP/PKA. Dotted lines show excluded pathways in INSL3 signaling from our findings. See text for details. P: phosphorylation, U: Ubiquitination.

Candidate Homo sapiens genes, from OCR of the figure and alias matching: RXFP2, PLCB3, SRC, CTNNB1
